# Quinestrol Drug Metabolism Action Pathway (SMP0143898, PW145566)

Organism: Homo sapiens
Category: Metabolite Pathway / Drug Action

## Compounds and other labels in the diagram
Quinestrol